Text mining of the figure suggests these Caenorhabditis elegans genes: swm-1, spe-29, spe-8, spe-27, spe-6, spe-4, spe-12, spe-19

Caption: Two predicted pathways for spermiogenesis. Spermatids from hermaphrodites and males probably each have a distinct pathway for spermiogenesis. One pathway is spe-8 class-dependent (surrounded by broken or solid orange line) and another is spe-8 class-independent (broken or solid light blue line). A decision to utilize either pathway might depend on activators that are sex-specific. The spe-8 class-dependent pathway seems to be stimulated by a hermaphrodite-derived activator(s) or the serine protease mixture Pronase, whereas male-derived serine proteases that are targets of the trypsin inhibitor-like protein SWM-1 utilize the spe-8 class-independent pathway. To initiate spermiogenesis, these activators might be required to cleave a certain cell-surface protein(s). There seem to be other possible ways to initiate spermiogenesis. For example, serine proteases targeted by SWM-1 might process a precursor protein(s) of the actual activator(s) for spermiogenesis. The SPE-6 kinase is downstream of SPE-8 class proteins and is one of the common points between these two pathways. This kinase phosphorylates (shown as “P” in a light orange ball) unknown substrate(s), and the phosphorylated protein then plays a role in signal transduction to block onset of spermiogenesis. The signal might affect the SPE-4 presenilin and presumably other proteins (purple and blue diamonds; the precise number is unknown). During spermiogenesis, SPE-6 activity is reduced so that negative regulatory proteins such as SPE-4 cannot function to block spermiogenesis. In this figure, the active and inactive status are shown by solid and broken lines, respectively. Thick, black arrows represent positive regulation, whereas negative regulation is expressed by T-shaped lines. PM, plasma membrane.
Paper: Spermatogenesis-defective (spe) Mutants of the Nematode Caenorhabditis elegans Provide Clues to Solve the Puzzle of Male Germline Functions during Reproduction. Hitoshi Nishimura, et al. Dev Dyn. ;239(5):1502-1514. PMC3270325, F4
Pathway figure: Two predicted pathways for spermiogenesis
